MNXR165192: reaction in the MetaNetX namespace

Reaction: acetyl-CoA (MNXM1104266) + gitoxigenin (MNXM54995) = oleandrigenin (MNXM65459) + CoA (MNXM727276)
Mass and charge balanced.
Compounds:
- acetyl-CoA (MNXM1104266; chebi:57288), C23H34N7O17P3S, charge -4, SMILES CC(=O)SCCNC(=O)CCNC(=O)[C@H](O)C(C)(C)COP(=O)([O-])OP(=O)([O-])OC[C@H]1O[C@@H](N2C=NC3=C2N=CN=C3N)[C@H](O)[C@@H]1OP(=O)([O-])[O-]
- gitoxigenin (MNXM54995; chebi:38105), C23H34O5, charge 0, SMILES C[C@]12CC[C@H](O)C[C@H]1CC[C@@H]1[C@@H]2CC[C@]2(C)[C@@H](C3=CC(=O)OC3)[C@@H](O)C[C@]12O
- oleandrigenin (MNXM65459; chebi:63508), C25H36O6, charge 0, SMILES CC(=O)O[C@H]1C[C@]2(O)[C@@H]3CC[C@@H]4C[C@@H](O)CC[C@]4(C)[C@H]3CC[C@]2(C)[C@H]1C1=CC(=O)OC1
- CoA (MNXM727276; chebi:57287), C21H32N7O16P3S, charge -4, SMILES CC(C)(COP(=O)([O-])OP(=O)([O-])OC[C@H]1O[C@@H](N2C=NC3=C2N=CN=C3N)[C@H](O)[C@@H]1OP(=O)([O-])[O-])[C@@H](O)C(=O)NCCC(=O)NCCS
EC numbers: 2.3.1

The same reaction in each source database:
- MetaCyc RXN-20984: acetyl-CoA + gitoxigenin => oleandrigenin + coenzyme A
